Organism: Homo sapiens
Source: PhosphoSitePlus regulatory sites

Modified sites with a known effect (4):
- S19 phosphorylation: DADEWCDsGLGSLGP | function: protein degradation | PMID 8657102
- S23 phosphorylation: WCDSGLGsLGPDAAA | function: protein degradation | PMID 8657102
- S313 phosphorylation: EKSGPCSsSSDSDSG | function: activity, induced; intracellular localization | process: transcription, inhibited; transcription, altered | protein binding: CCDC32 (induced) | note: Phosphorylation blocks NF-kB-directed transcription.; and in vivo, NFkB/Rel activation | PMID 12732617; 8887627; 9278383
- S315 phosphorylation: SGPCSSSsDSDSGDE | function: activity, induced; intracellular localization | process: transcription, inhibited; transcription, altered | protein binding: CCDC32 (induced) | note: Phosphorylation blocks NF-kB-directed transcription.; and in vivo, NFkB/Rel activation | PMID 12732617; 8887627; 9278383

Protein: NFKBIB (NFKB inhibitor beta)
Protein type: Inhibitor
UniProt: Q15653
